Relations of Homo sapiens IQCF5 in Comparative Toxicogenomics Database, through Pathway Commons

IQCF5 is affected by benzo[a]pyrene [PMID 22316170, 27901495].